Organism: Oryctolagus cuniculus
Source: CORUM 5.0

Subunits:
CTNNA1
CTNNB1
GLI3

Complex: CTNNA1-CTNNB1-GLI3R complex